# Umbilical vein endothelial cells (HUVEC)
Organism: Homo sapiens
Source: UniProt tissue, tissue

Members (4):
1. ACKR3, CCDC3, FLNB, PANK2